Treml1 (MGI:MGI:1918576)
Organism: Mus musculus
Type: Gene Ontology causal activity model

Annotated activities:
- Treml1 acts causally upstream of or within negative regulation of signal transduction [author statement supported by traceable reference: PMID 12393607]
- Treml1 has protein binding; input Sirpa [physical interaction: PMID 12393607]
- Treml1 has signaling receptor activity [author statement supported by traceable reference: PMID 12393607]